MNXR108357: 5,10-methylenetetrahydrofolate:tRNA-UpsiC (uracil-5-)-methyltransferase

Reaction: (6R)-5,10-methylene-5,6,7,8-tetrahydrofolate + FADH2 + 2 H(+) + tRNA containing uridine at position 54 = (6S)-5,6,7,8-tetrahydrofolate + tRNA containing ribothymidine at position 54 + FAD
Mass and charge balanced.
EC numbers: 2.1.1.74 (methylenetetrahydrofolate--tRNA-(uracil(54)-C(5))-methyltransferase [NAD(P)H-oxidizing])

The same reaction in each source database:
- KEGG R03704 (5,10-methylenetetrahydrofolate:tRNA-UpsiC (uracil-5-)-methyltransferase): 5,10-Methylenetetrahydrofolate + tRNA containing uridine at position 54 + FADH2 <=> Tetrahydrofolate + tRNA containing ribothymidine at position 54 + FAD
